Capuani2015 - Human Core Catabolic Network (BioModels MODEL1506170000): genome-scale metabolic model of Homo sapiens
Capuani2015 - Human Core Catabolic Network
This model is described in the article:
Quantitative constraint-based computational model of tumor-to-stroma coupling via lactate shuttle
Fabrizio Capuani, Daniele De Martino, Enzo Marinari & Andrea De Martino
Cancer cells utilize large amounts of ATP to sustain growth, relying primarily on non-oxidative, fermentative pathways for its production. In many types of cancers this leads, even in the presence of oxygen, to the secretion of carbon equivalents (usually in the form of lactate) in the cell’s surroundings, a feature known as the Warburg effect. While the molecular basis of this phenomenon are still to be elucidated, it is clear that the spilling of energy resources contributes to creating a peculiar microenvironment for tumors, possibly characterized by a degree of toxicity. This suggests that mechanisms for recycling the fermentation products (e.g. a lactate shuttle) may be active, effectively inducing a mutually beneficial metabolic coupling between aberrant and non-aberrant cells. Here we analyze this scenario through a large-scale in silico metabolic model of interacting human cells. By going beyond the cell-autonomous description, we show that elementary physico-chemical constraints indeed favor the establishment of such a coupling under very broad conditions. The characterization we obtained by tuning the aberrant cell’s demand for ATP, amino-acids and fatty acids and/or the imbalance in nutrient partitioning provides quantitative support to the idea that synergistic multi-cell effects play a central role in cancer sustainment.

The model has 74 reactions, 65 metabolites and 217 genes. Metabolites by compartment: model 64, electroMotiveForce 1.

Subsystems (reactions, genes):
- Exchange and demand reactions: 22, 0
- Glycolysis/Gluconeogenesis: 15, 61
- Citric Acid Cycle: 10, 25
- Pentose Phosphate Pathway: 8, 10
- Oxidative Phosphorylation: 4, 112
- Glutamate metabolism: 4, 7
- Urea cycle/amino group metabolism: 4, 0
- Reactions with no subsystem: 3, 0
- Alanine and Aspartate Metabolism: 3, 4
- Glycine, Serine, and Threonine Metabolism: 3, 0
- Pyruvate Metabolism: 1, 0
- Fatty acid elongation: 1, 0
- Fatty Acid Metabolism: 1, 0
- Tyr, Phe, Trp Biosynthesis: 1, 0
- Tetrahydrobiopterin: 1, 0
- Folate Metabolism: 1, 0
- Pyrimidine Biosynthesis: 1, 0
- Methionine Metabolism: 1, 0
- Not an actual reaction: 1, 0
- Cysteine Metabolism: 1, 0
- Valine, Leucine, and Isoleucine Metabolism: 1, 0